Triterpene biosynthetic pathway in plants
Recent trends in the elucidation of complex triterpene biosynthetic pathways in horticultural trees. Sandeep Dinday, et al. Hortic Res. 2025 Jan;12(1). PMC11718399, F2

Triterpene biosynthetic pathway in plants. The MVA pathway generates 5-carbon terpenoid precursors, IPP, and DMAPP, which are converted to 2,3-oxidosqualene. In the late triterpenoid pathway, the triterpene structures are diversified with the sequential action of OSCs, P450s, UGTs, ATs, 2-ODDs, and other scaffold-decorating enzymes. Abbreviations: AACT, acetoacetyl-CoA thiolase; HMGS, 3-hydroxy-3-methylglutaryl-CoA synthase; HMG-CoA, 3-hydroxy-3-methylglutaryl-CoA; HMGR, 3-hydroxy-3-methyl- glutaryl-CoA reductase; MVA, mevalonate; MK, mevalonate kinase; MVAP, mevalonate 5-phosphate; PMK, phosphomevalonate kinase; MVAPP, mevalonate 5-diphosphate; PPMD, diphospho-mevalonate decarboxylase; IPP, isopentenyl diphosphate; IDI, isopentenyl diphosphate isomerase; DMAPP, dimethylallyl diphosphate; FPP, farnesyl diphosphate; SQS, squalene synthase; SQE, squalene epoxidase; OSCs, oxidosqualene cyclases; P450s, cytochrome P450 monooxygenases; UGTs, UDP-glycosyltransferases; ATs, acyltransferases; 2-ODDs, 2-oxoglutarate-dependent dioxygenases

Possible Homo sapiens genes, matched automatically to the figure's text: SERPINA3, HMGA1, ATP8A2, WDTC1, PMVK, C5, MSX2, PLAC8, FDFT1, CYP2B6, COL4A5, SLC2A10, AMER1
